# Artificial Foldamer (AF) Superfamily (Transporter Classification Database)

Several artificial channel-types capable of transporting various substrates have been designed. These include families 1.D.25, 1.D.179, 1.D.225, 1.D.281 and 1.D.295. They are all based on the foldamer principle.
1.D.25 - The Arylamine Foldamer (AAF) Family
1.D.179 - The Hybrid Pyridine-Pyridone Foldamer Channel (HPPFC) Family
1.D.225 - The Sulfur-containing Foldamer-based artificial Lithium Channel (SF-LCh) Family
1.D.281 - Aromatic Foldamer-derived Transmembrane Transporter (AFTT) Family
1.D.295 - The Fluorofoldamer-based Water Channel (FF-AWC) Family